Compound: Digalactosylceramide sulfate
KEGG compound C06127

Properties:
  Formula: C31H56NO16SR

Reactions:
  3'-Phosphoadenylyl sulfate + Digalactosylceramide <=> Adenosine 3',5'-bisphosphate + Digalactosylceramide sulfate (R05105, EC 2.8.2.11)

Pathways:
  Sphingolipid metabolism (map00600)

Classification:
  Lipids > SP  Sphingolipids > SP06 Acidic glycosphingolipids > SP0602 Sulfoglycosphingolipids (sulfatides)

Comment:
  Generic compound in reaction hierarchy
  Same as: G10524

Cross-references:
  PubChem: 8384
  LIPIDMAPS: LMSP0602AM00
